GALNT3 (Homo sapiens): relations recorded in Comparative Toxicogenomics Database
This database curates links between chemicals and genes. Its gene-to-gene pairs are inferred by rule, often only because both genes are linked to the same chemical, so the cited papers may not show a direct effect.

GALNT3 has its expression controlled by NOG [PMID 27188386].
GALNT3 is affected by Arsenic [PMID 25304211]; Arsenic Trioxide [PMID 20458559]; CGP 52608 [PMID 28238834]; S-(1,2-dichlorovinyl)-L-cysteine [PMID 35811015]; Vitamin E [PMID 19244175]; all-trans-retinoic acid [PMID 21934132, 33167477]; antimycin A [PMID 33512557]; belinostat [PMID 26272509, 27188386]; benzo[a]pyrene [PMID 27901495]; bis(2-ethylhexyl) phthalate [PMID 31163220]; bisphenol A [PMID 15223131, 25181051, 30816183, 32528016, 34947998]; cadmium dichloride [PMID 26472689]; carbamazepine [PMID 25979313]; deguelin [PMID 33512557]; dieldrin [PMID 31068361]; dioxygen [PMID 24236059]; dorsomorphin [PMID 27188386]; entinostat [PMID 26272509, 27188386]; lipopolysaccharide [PMID 35811015]; mercury dibromide [PMID 26272509, 27188386]; methylmercury chloride [PMID 28001369]; p-chloromercuribenzoic acid [PMID 26272509, 27188386]; panobinostat [PMID 26272509, 27188386]; paracetamol [PMID 26690555, 33387578]; perfluorooctane-1-sulfonic acid [PMID 27153767].
GALNT3 is affected by perfluorooctanoic acid [PMID 36326898]; phenylmercury acetate [PMID 26272509, 27188386]; picoxystrobin [PMID 33512557]; polychlorobiphenyl [PMID 21334430]; potassium chromate [PMID 22714537]; pyrimidifen [PMID 33512557]; quercetin [PMID 21632981]; rotenone [PMID 33512557]; tert-butyl hydroperoxide [PMID 29432895]; thifluzamide [PMID 33512557]; trichostatin A [PMID 24935251, 26272509, 27188386, 28542535]; valproic acid [PMID 23179753, 24383497, 24935251, 26272509, 27188386, 29154799]; vorinostat [PMID 27188386].
GALNT3 is in a complex with RORA.